SynGO synapse annotation of Drd4
Organism: Rattus norvegicus
Type: Gene Ontology causal activity model
Rationale: Fig.6: "DA increases quantal glutamate release via D4Rs in mLHb neurons. " Fig.7: "DA reduces GABAergic synaptic transmission via D4Rs in mLHb neurons.". Experimental description: "Male Sprague Dawley rats, 15-40 d old (Charles River Laboratories) were used for all experiments."

Annotated activities:
1. activity of Drd4 [patch-clamp recording, pharmacological assay: PMID 24155292]
   part of: presynaptic modulation of chemical synaptic transmission (occurs in glutamatergic synapse (part of diencephalon)) [PMID 24155292]
2. activity of Drd4 [patch-clamp recording, pharmacological assay: PMID 24155292]
   part of: presynaptic modulation of chemical synaptic transmission (occurs in GABA-ergic synapse (part of diencephalon)) [PMID 24155292]

Gene products: Drd4